Pathway: AMP biosynthesis via salvage pathway
Organism: Schistosoma mansoni (Blood fluke)

Class: Purine metabolism

Member: Adenylosuccinate lyase, gene ASL, UniProt G4VQX9, EC 4.3.2.2
  N(6)-(1,2-dicarboxyethyl)-AMP => fumarate + AMP [RHEA:16853] PMID:28347672
  Function: Catalyzes conversion of succinyladenosine monophosphate (SAMP) to AMP and fumarate on the purine salvage pathway.
  Evidence for the pathway: experimental (PMID:28347672, PMID:12392914, PMID:33072110)
